SLAMF1 is required for TLR4-mediated TRAM-TRIF-dependent signaling in human macrophages.
Source: Biofactoid, through Pathway Commons. Organism: Homo sapiens.
Genes (5): RAB11FIP1, RAB11FIP2, RAB11FIP5, SLAMF1, TRAM1
Pathway Commons derived these pairs by rule from the database's reactions. Any PMIDs belong to those reactions, and may not test the pair.

Binary relations derived from the pathway's reactions:
- Each of RAB11FIP1, RAB11FIP2, RAB11FIP5 interacts with SLAMF1.
- SLAMF1 interacts with TRAM1.